Curated chemical-gene interactions, Comparative Toxicogenomics Database
Organism: Mus musculus

The compound results in increased expression of mRNA:
- Mmp8, Mmp9 (PMID 18221819)

Interactions in context:
- the compound results in increased expression of and results in increased activity of MMP9 protein (PMID 18221819)

Compound: EMD 527040 (MeSH C529593)
